RHEA:68112: propanamide + H2O = propanoate + NH4(+)

Left side:
- propanamide [propionamide]: CHEBI:45422; formula C3H7NO, charge 0; SMILES CCC(N)=O
- H2O [water]: CHEBI:15377; formula H2O, charge 0; SMILES O
Right side:
- propanoate [propionate]: CHEBI:17272; formula C3H5O2, charge -1; SMILES CCC(=O)[O-]
- NH4(+) [ammonium]: CHEBI:28938; formula H4N, charge 1; SMILES [NH4+]
Reaction SMILES (left to right): CCC(N)=O.[H]O[H]>>CCC(=O)[O-].[H][N+]([H])([H])[H]
Status: approved, chemically balanced.
Gene Ontology function: GO:0004040 amidase activity
Cross-references: MetaCyc RXN-14727
Specific form of: a monocarboxylic acid amide + H2O = a monocarboxylate + NH4(+) (RHEA:12020)

Enzymes curated in Swiss-Prot (3 proteins, 3 organisms):
- Geobacillus stearothermophilus (Bacillus stearothermophilus): Aliphatic amidase (Q9RQ17; physiological direction left-to-right; experimental; PMID:10689071)
- Rhodococcus sp: ami, Amidase (Q7DKE4; physiological direction left-to-right; experimental; PMID:19819352)
- Saccharolobus solfataricus (strain ATCC 35092 / DSM 1617 / JCM 11322 / P2) (Sulfolobus solfataricus): SSO2122, Amidase (P95896; physiological direction left-to-right; experimental; PMID:11453462)

Literature: PMID:11453462, PMID:11359566
